Reaction: CO2 + 2 a reduced ferredoxin [iron-sulfur] cluster + H(+) + (indol-3-yl)acetyl-CoA = 2 an oxidized ferredoxin [iron-sulfur] cluster + indole-3-pyruvate + CoA
Mass and charge balanced.
Compounds:
- CO2 (MNXM13; chebi:16526), CO2, charge 0, SMILES O=C=O
- a reduced ferredoxin [iron-sulfur] cluster (MNXM169; metacycM:Reduced-ferredoxins), Fe2S2*8, charge 1, SMILES [*][*][Fe+2]1([*][*])[S-2][Fe+3]([*][*])([*][*])[S-2]1
- H(+) (MNXM1; mnx:PROTON), H, charge 1, SMILES [H+]
- (indol-3-yl)acetyl-CoA (MNXM735462; chebi:57271), C31H39N8O17P3S, charge -4, SMILES CC(C)(COP(=O)([O-])OP(=O)([O-])OC[C@H]1O[C@@H](N2C=NC3=C2N=CN=C3N)[C@H](O)[C@@H]1OP(=O)([O-])[O-])[C@@H](O)C(=O)NCCC(=O)NCCSC(=O)CC1=CNC2=C1C=CC=C2
- an oxidized ferredoxin [iron-sulfur] cluster (MNXM178; metacycM:Oxidized-ferredoxins), Fe2S2*8, charge 2, SMILES [*][*][Fe+3]1([*][*])[S-2][Fe+3]([*][*])([*][*])[S-2]1
- indole-3-pyruvate (MNXM315; chebi:17640), C11H8NO3, charge -1, SMILES O=C([O-])C(=O)CC1=CNC2=C1C=CC=C2
- CoA (MNXM727276; chebi:57287), C21H32N7O16P3S, charge -4, SMILES CC(C)(COP(=O)([O-])OP(=O)([O-])OC[C@H]1O[C@@H](N2C=NC3=C2N=CN=C3N)[C@H](O)[C@@H]1OP(=O)([O-])[O-])[C@@H](O)C(=O)NCCC(=O)NCCS

The same reaction in each source database:
- MetaCyc: (indol-3-yl)pyruvate + coenzyme A + 2 an oxidized ferredoxin [iron-sulfur] cluster => (indol-3 yl)acetyl-CoA + CO2 + 2 a reduced ferredoxin [iron-sulfur] cluster + H+

Names: indolepyruvate ferredoxin oxidoreductase
EC numbers: 1.2.7.8 (indolepyruvate ferredoxin oxidoreductase)
Source identifiers: MetaCyc 1.2.7.8-RXN
MetaNetX MNXR114964
